Proposed pathway for biosynthesis of unprecedented sugar groups 7–8 of cyanosporasides A–C (1–3) from “S
Structures and comparative characterization of biosynthetic gene clusters for cyanosporasides, enediyne-derived natural products from marine actinomycetes. Amy L. Lane, et al. J Am Chem Soc. ;135(11):4171-4174. PMC3611589, F3

Proposed pathway for biosynthesis of unprecedented sugar groups 7–8 of cyanosporasides A–C (1–3) from “S. pacifica” and 9 of cyanosporaside F (6) from Streptomyces. sp.
